Organism: Homo sapiens
Location: Cytoplasmic
General function: Involved in chitin binding
Domains: CBM_14 (PF01607), Glyco_hydro_18 (PF00704)

Associated metabolites
Chitin

Gene Ontology
Component: extracellular region
Function: pattern binding; polysaccharide binding; chitin binding; hydrolase activity, acting on glycosyl bonds; hydrolase activity, hydrolyzing o-glycosyl compounds; chitinase activity; ion binding; hydrolase activity; catalytic activity; binding; cation binding
Process: aminoglycan catabolic process; chitin catabolic process; chitin metabolic process; polysaccharide catabolic process; aminoglycan metabolic process; polysaccharide metabolic process; carbohydrate metabolic process; primary metabolic process; metabolic process

References
PMID 15489334

Protein: CHIA protein (gene CHIA, UniProt A5D6V7, HMDBP10866, locus 1p13.2)